Organism: Mus musculus

Ligands in cell-cell communication lists:
1. L-Serine: listed by MEBOCOST; metabolite transporter; PMID 33269112

Receptor: Slc1a4
Protein name: Neutral amino acid transporter A